MXR2 (SGD:S000000538)
Organism: Saccharomyces cerevisiae S288C
Type: Gene Ontology causal activity model

Annotated activities:
- MXR2 acts in cellular response to oxidative stress [PMID 11929995]
- MXR2 has peptide-methionine (R)-S-oxide reductase activity [PMID 15141092]
- MXR2 has zinc ion binding [PMID 30358795]
Other statements:
- MXR2 (located in mitochondrion) [PMID 20799725]
- peptide-methionine (R)-S-oxide reductase activity